# N-benzylformamide amidohydrolase
KEGG reaction R07303

Equation
N-Benzylformamide + H2O <=> Formate + Benzylamine

Compounds
H2O (C00001, H2O)
Formate (C00058, CH2O2)
N-Benzylformamide (C15561, C8H9NO)
Benzylamine (C15562, C7H9N)

Substrate-product pairs
N-Benzylformamide / Benzylamine (RC00197)
Formate / N-Benzylformamide (RC00323)

Enzymes
N-substituted formamide deformylase (EC 3.5.1.91)

Cross-references
RHEA: 12099
